Benzylpenicillin biosynthetic pathway
Omics Approaches Applied to Penicillium chrysogenum and Penicillin Production: Revealing the Secrets of Improved Productivity. Carlos García-Estrada, et al. Genes (Basel). 2020 Jun;11(6):712. PMC7348727, Figure 1

Schematic representation of the benzylpenicillin biosynthetic pathway.

Text mining of the figure suggests these Homo sapiens genes: ITPR1, BCR
